Data on one enzyme class from the literature (BRENDA) (part 1 of 2)
Reaction: ATP + N-acyl-D-mannosamine = ADP + N-acyl-D-mannosamine 6-phosphate

Van Rinsum, J.; van Dijk, W.; Hooghwinkel, G.J.M.; Ferwerda, W. Subcellular localization and tissue distribution of sialic acid precursor-forming enzymes (1983), Biochem. J., 210, 21-28.
Organisms: Rattus norvegicus, Rattus norvegicus Wistar
Natural substrates and products: ATP + N-acetyl-D-mannosamine -> ADP + N-acetyl-D-mannosamine 6-phosphate (involved in N-acetylneuraminic acid metabolism, key enzyme in N-acetylneuraminic acid biosynthesis) [Rattus norvegicus, Rattus norvegicus Wistar]
Substrates and products: ATP + N-acetyl-D-mannosamine -> ADP + N-acetyl-D-mannosamine-6-phosphate [Rattus norvegicus, Rattus norvegicus Wistar]
Localisation: cytoplasm (soluble cell fraction) [Rattus norvegicus]; cytosol [Rattus norvegicus]
Source tissue: blood [Rattus norvegicus]; erythrocyte [Rattus norvegicus]; intestinal mucosa [Rattus norvegicus]; only in sialoglycoprotein-secreting tissues [Rattus norvegicus]; salivary gland [Rattus norvegicus]; spleen [Rattus norvegicus]

Hinderlich, S.; Stäsche, R.; Zeitler, R.; Reutter, W. A bifunctional enzyme catalyzes the first two steps in N-acetylneuraminic acid biosynthesis of rat liver. Purification and characterization of UDP-N-acetylglucosamine 2-epimerase/N-acetylmannosamine kinase (1997), J. Biol. Chem., 272, 24313-24318.
Organisms: Rattus norvegicus, Rattus norvegicus Wistar
Natural substrates and products: ATP + N-acetyl-D-mannosamine -> ADP + N-acetyl-D-mannosamine 6-phosphate [Rattus norvegicus, Rattus norvegicus Wistar]
Substrates and products: ATP + N-acetyl-D-mannosamine -> ADP + N-acetyl-D-mannosamine-6-phosphate [Rattus norvegicus, Rattus norvegicus Wistar]; UDP-GlcNAc 2-epimerase and ManNAc kinase are parts of one bifunctional enzyme, catalyzes the first 2 steps in N-acetylneuraminic acid biosynthesis [Rattus norvegicus, Rattus norvegicus Wistar]
KM: 0.093 mM for N-acetyl-D-mannosamine (pH 7.5, 37°C, hexamer) [Rattus norvegicus]; 0.121 mM for N-acetyl-D-mannosamine (pH 7.5, 37°C, dimer) [Rattus norvegicus]; 1.18 mM for ATP (pH 7.5, 37°C, hexamer) [Rattus norvegicus]; 1.67 mM for ATP (pH 7.5, 37°C, dimer) [Rattus norvegicus]
Specific activity: 4.114 µmol/min/mg [Rattus norvegicus]
Localisation: cytosol [Rattus norvegicus]
Source tissue: intestinal mucosa [Rattus norvegicus]; liver [Rattus norvegicus]; salivary gland [Rattus norvegicus]
Subunits: dimer (2 * 75000, self associates as a dimer, gel filtration, SDS-PAGE, catalyzes only phosphorylation of N-acetylmannosamine, incubation with UDP-N-acetylglucosamine leads to reassembly of the fully active hexamer) [Rattus norvegicus]; hexamer (6 * 75000, self associates as a hexamer, gel filtration, SDS-PAGE, catalyzes both enzyme activities, UDP-GlcNAc-epimerase/ManNAc kinase) [Rattus norvegicus]
Molecular weight: 75000 Da (gel filtration, SDS-PAGE) [Rattus norvegicus]; 150000 Da (gel filtration, ion of the monomeric 75000 Da protein self associate as dimer) [Rattus norvegicus]; 450000 Da (gel filtration, ion of the monomeric 75000 Da protein self associate as hexamer) [Rattus norvegicus]
Stability: hexameric enzyme is completely stable with 0.1 mM UDP [Rattus norvegicus]
Storage: -70°C, no loss of activity observed for several months [Rattus norvegicus]

Corfield, A.P.; Rainey, J.B.; Clamp, J.R.; Wagner, S.A. Changes in the activity of the enzymes involved in sialic acid metabolism in isolated rat colonic mucosal cells on administration of azoxymethane (1983), Biochem. Soc. Trans., 11, 766-767.
Organisms: Rattus norvegicus, Rattus norvegicus Sprague-Dawley
Natural substrates and products: ATP + N-acetyl-D-mannosamine -> ADP + N-acetyl-D-mannosamine 6-phosphate (enzyme is involved in sialic acid metabolism) [Rattus norvegicus, Rattus norvegicus Sprague-Dawley]
Substrates and products: ATP + N-acetyl-D-mannosamine -> ADP + N-acetyl-D-mannosamine-6-phosphate [Rattus norvegicus, Rattus norvegicus Sprague-Dawley]
Source tissue: colonic mucosa (normal mucosa, non-malignant mucosa, tumour) [Rattus norvegicus]

Hinderlich, S.; Nohring, S.; Weise, C.; Franke, P.; Stasche, R.; Reutter, W. Purification and characterization of N-acetylglucosamine kinase from rat liver. Comparison with UDP-N-acetylglucosamine 2-epimerase/N-acetylmannosamine kinase (1998), Eur. J. Biochem., 252, 133-139.
Organisms: Rattus norvegicus
Natural substrates and products: ATP + N-acetyl-D-mannosamine -> ADP + N-acetyl-D-mannosamine 6-phosphate (involved in N-acetylneuraminic acid metabolism, key enzyme in N-acetylneuraminic acid biosynthesis)
Substrates and products: ATP + N-acetyl-D-mannosamine -> ADP + N-acetyl-D-mannosamine-6-phosphate
Inhibitors (-): 5,5'-dithiobis(2-nitrobenzoic acid); arsenite/2,3-dimercaptopropanol; Diamide; iodoacetamide; N-ethylmaleimide; Periodate
Source tissue: liver

Hinderlich, S.; Berger, M.; Schwarzkopf, M.; Effertz, K.; Reutter, W. Molecular cloning and characterization of murine and human N-acetylglucosamine kinase (2000), Eur. J. Biochem., 267, 3301-3308.
Organisms: Homo sapiens, Mus musculus
Substrates and products: displays N-acetylglucosamine kinase activity as well as N-acetylmannosamine kinase activity [Mus musculus]
Source tissue: testis [Mus musculus]
Molecular weight: 37300 Da (amino acid sequence, predicted from an open reading frame) [Mus musculus]; 37400 Da (amino acid sequence, predicted from an open reading frame) [Homo sapiens]
Cloning: cloned and functionally expressed in Escherichia coli BL21 [Mus musculus]

Ghosh, S.; Roseman, S. Enzymatic phosphorylation of N-acetyl-D-mannosamine (1961), Biochemistry, 47, 955-958.
Organisms: Rattus norvegicus
Natural substrates and products: ATP + N-acetyl-D-mannosamine -> ADP + N-acetyl-D-mannosamine 6-phosphate
Substrates and products: ATP + N-acetyl-D-mannosamine -> ADP + N-acetyl-D-mannosamine-6-phosphate; D-glucose, D-mannose, N-acetyl-D-glucosamine and N-acetyl-D-galactosamine are not phosphorylated
Specific activity: 4 µmol/min/mg (activity of fraction with N-acetylmannosamine)
Source tissue: liver

Kundig, W.; Ghosh, S.; Roseman, S. The sialic acids. VII. N-acyl-D-mannosamine kinase from rat liver (1966), J. Biol. Chem., 241, 5619-5626.
Organisms: Rattus norvegicus
Natural substrates and products: ATP + N-acetyl-D-mannosamine -> ADP + N-acetyl-D-mannosamine 6-phosphate (metabolic pathway between hexoses and sialic acids)
Substrates and products: ATP + N-acetyl-D-mannosamine -> ADP + N-acetyl-D-mannosamine-6-phosphate; ATP + N-glycolylmannosamine -> N-glycolylmannosamine-6-phosphate; N-acetylglucosamine and N-glycolylglucosamine, N-acetylgalactosamine, mannosamine, glucosamine, galactosamine, mannose, galactose, fructose, glucose, glucose-1-phosphate and glucose-6-phosphate are inactive as substrates, the phosphoryl donor ATP cannot be replaced by GTP, UTP, CTP, TTP, dATP or phosphoenolpyruvate
Metals and ions: Mg2+ (required for activity)
KM: 0.2 mM for N-acetyl-D-mannosamine (pH 8.1, 37°C); 1.2 mM for N-glycolylmannosamine (pH 8.1, 37°C); 2 mM for ATP (pH 8.1, 37°C)
Specific activity: 2.5 µmol/min/mg (activity of fraction with N-glycolylmannosamine); 2.76 µmol/min/mg (activity of fraction with N-glycolylmannosamine); 4 µmol/min/mg (activity of fraction with N-acetylmannosamine)
Source tissue: kidney; liver; no enzymatic activity in brain, heart and muscle; spleen
Stability: purified enzyme is unstable to ammonium sulfate precipitation or freezing and thawing
Storage: 0°C, loses about 50% of its activity in 24 hours, stable for at least 1 week in presence of 0.01 M N-acylmannosamine

Banerjee, S.; Ghosh, S. Purification and properties of N-acetylmannosamine kinase from Salmonella typhimurium (1969), Eur. J. Biochem., 8, 200-206.
Organisms: Escherichia coli, Escherichia coli B / ATCC 11303, Salmonella enterica subsp. enterica serovar Typhimurium, Staphylococcus aureus
Natural substrates and products: ATP + N-acetyl-D-mannosamine -> ADP + N-acetyl-D-mannosamine 6-phosphate [Staphylococcus aureus, Escherichia coli, Escherichia coli B / ATCC 11303]; ATP + N-acetyl-D-mannosamine -> ADP + N-acetyl-D-mannosamine 6-phosphate (highly specific for ATP and N-acetyl-D-mannosamine) [Salmonella enterica subsp. enterica serovar Typhimurium]
Substrates and products: ATP + N-acetyl-D-mannosamine -> ADP + N-acetyl-D-mannosamine-6-phosphate [Staphylococcus aureus, Escherichia coli, Escherichia coli B / ATCC 11303]; ATP + N-acetyl-D-mannosamine -> ADP + N-acetyl-D-mannosamine-6-phosphate (highly specific for ATP and N-acetyl-D-mannosamine) [Salmonella enterica subsp. enterica serovar Typhimurium]; glucose, mannose, fructose, glucosamine, N-acetylglucosamine and N-acetylgalactosamine are inactive as substrates [Salmonella enterica subsp. enterica serovar Typhimurium]
Metals and ions: Co2+ (can replace Mg2+, but is less active) [Salmonella enterica subsp. enterica serovar Typhimurium]; Mg2+ (required for activity) [Salmonella enterica subsp. enterica serovar Typhimurium]; Mn2+ (can replace Mg2+, but is less active) [Salmonella enterica subsp. enterica serovar Typhimurium]; Ca2+, Na+ and K+ have no effect [Salmonella enterica subsp. enterica serovar Typhimurium]
Inhibitors (-): p-chloromercuribenzoate (2-mercaptoethanol protects from inactivation) [Salmonella enterica subsp. enterica serovar Typhimurium]
KM: 0.75 mM for N-acetyl-D-mannosamine (pH 7.6, 37°C) [Salmonella enterica subsp. enterica serovar Typhimurium]; 1.15 mM for ATP (pH 7.6, 37°C) [Salmonella enterica subsp. enterica serovar Typhimurium]
Specific activity: 58 µmol/min/mg [Salmonella enterica subsp. enterica serovar Typhimurium]
pH optimum: 6.2-8.1 [Salmonella enterica subsp. enterica serovar Typhimurium]; 6.5-8 [Salmonella enterica subsp. enterica serovar Typhimurium]
Thermal stability: 70 °C (stable to heating for a short period in a water-bath) [Salmonella enterica subsp. enterica serovar Typhimurium]
Stability: fairly stable, also stable to dialysis [Salmonella enterica subsp. enterica serovar Typhimurium]
Storage: 4°C, loses about 33% of its activity during 7 days of storage [Salmonella enterica subsp. enterica serovar Typhimurium]

Banerjee, S.; Ghosh, S. N-Acetylmannosamnine kinase (1975), Methods Enzymol., 42c, 53-58.
Organisms: Salmonella enterica subsp. enterica serovar Typhimurium
Natural substrates and products: ATP + N-acetyl-D-mannosamine -> ADP + N-acetyl-D-mannosamine 6-phosphate
Substrates and products: ATP + N-acetyl-D-mannosamine -> ADP + N-acetyl-D-mannosamine-6-phosphate; no enzyme found when bacteria grow in presence of glucose
Metals and ions: Co2+; Mg2+; Mn2+; Ca2+, Na+ and K+ have no effect
KM: 0.75 mM for N-acetyl-D-mannosamine; 1.15 mM for ATP
Specific activity: 19.3 µmol/min/mg
pH optimum: 6.2-8
Stability: fairly stable, also stable to dialysis
Storage: 4°C, loses about 30% of its activity during 7 days of storage

Zeitler, R.; Giannis, A.; Danneschewski, S.; Henk, E.; Henk, T.; Bauer, C.; Reutter, W.; Sandhoff, K. Inhibition of N-acetylglucosamine kinase and N-acetylmannosamine kinase by 3-O-methyl-N-acetyl-D-glucosamine in vitro (1992), Eur. J. Biochem., 204, 1165-1168.
Organisms: Homo sapiens, Rattus norvegicus, Rattus norvegicus Wistar
Natural substrates and products: ATP + N-acetyl-D-mannosamine -> ADP + N-acetyl-D-mannosamine 6-phosphate [Homo sapiens, Rattus norvegicus, Rattus norvegicus Wistar]
Substrates and products: ATP + N-acetyl-D-mannosamine -> ADP + N-acetyl-D-mannosamine-6-phosphate [Homo sapiens, Rattus norvegicus, Rattus norvegicus Wistar]
Inhibitors (-): 3-O-Methyl-N-acetyl-D-glucosamine (non-competitive inhibition) [Rattus norvegicus]
Ki: 0.08 mM for 3-O-Methyl-N-acetyl-D-glucosamine (pH 7.4, 37°C) [Rattus norvegicus]
Source tissue: Hep-G2 cell [Homo sapiens]; Morris hepatoma 7777 cell [Rattus norvegicus]

Hinderlich, S.; Sonnenschein, A.; Reutter, W. Metal ion requirement of bifunctional UDP-N-acetylglucosamine 2-epimerase/N-acetylmannosamine kinase from rat liver (1998), BioMetals, 11, 253-258.
Organisms: Rattus norvegicus
Natural substrates and products: ATP + N-acetyl-D-mannosamine -> ADP + N-acetyl-D-mannosamine 6-phosphate (involved in N-acetylneuraminic acid metabolism, key enzyme in N-acetylneuraminic acid biosynthesis)
Substrates and products: ATP + N-acetyl-D-mannosamine -> ADP + N-acetyl-D-mannosamine-6-phosphate; UDP-GlcNAc 2-epimerase and ManNAc kinase are parts of one bifunctional enzyme, catalyzes the first 2 steps in N-acetylneuraminic acid biosynthesis
Metals and ions: Cd2+ (less effective); Mg2+; Ca2+, Ba2+, Cu2+, Fe2+, Sn2+ and Zn2+ shows no effect on enzyme activity, monovalent cations Li+, Na+, K+, Rb+ or Cs+ cannot replace Mg2+; Ni2+ (less effective)
Activators (+): NaCl (ManNAc kinase activity is increased by presence of 200 mM)
Source tissue: liver

Effertz, K.; Hinderlich, S.; Reutter, W. Selective loss of either the epimerase or kinase activity of UDP-N-acetylglucosamine 2-epimerase/N-acetylmannosamine kinase due to site-directed mutagenesis based on sequence alignments (1999), J. Biol. Chem., 274, 28771-28778.
Organisms: Rattus norvegicus
Natural substrates and products: ATP + N-acetyl-D-mannosamine -> ADP + N-acetyl-D-mannosamine 6-phosphate (involved in N-acetylneuraminic acid metabolism, key enzyme in N-acetylneuraminic acid biosynthesis)
Substrates and products: ATP + N-acetyl-D-mannosamine -> ADP + N-acetyl-D-mannosamine-6-phosphate
Specific activity: 0.84 µmol/min/mg (recombinant enzyme)
Localisation: cytosol
Source tissue: liver
Variants: D413K (loss of kinase activity); D413L (loss of kinase activity); D413N (loss of kinase activity); H110A (loss of epimerase activity); H132A (loss of epimerase activity); H155A (loss of epimerase activity); H157A (loss of epimerase activity); H45A (loss of epimerase activity); R420M (loss of kinase activity)
Subunits: dimer (2 * 75000, self associates as a dimer, gel filtration, SDS-PAGE, catalyzes only phosphorylation of N-acetylmannosamine, incubation with UDP-N-acetylglucosamine leads to reassembly of the fully active hexamer); hexamer
Molecular weight: 75000 Da (gel filtration, SDS-PAGE); 450000 Da (gel filtration)
Cloning: overexpression of active enzyme by using the baculovirus/Sf9 system

Horstkorte, R.; Noehring, S.; Wiechens, N.; Schwarzkopf, M.; Danker, K.; Reutter, W.; Lucka, L. Tissue expression and amino acid sequence of murine UDP-N-acetylglucosamine-2-epimerase/N-acetylmannosamine kinase (1999), Eur. J. Biochem., 260, 923-927.
Organisms: Mus musculus, Mus musculus NMRI, Rattus norvegicus, Rattus norvegicus Wistar
Natural substrates and products: ATP + N-acetyl-D-mannosamine -> ADP + N-acetyl-D-mannosamine 6-phosphate [Rattus norvegicus, Mus musculus, Mus musculus NMRI, Rattus norvegicus Wistar]
Substrates and products: ATP + N-acetyl-D-mannosamine -> ADP + N-acetyl-D-mannosamine-6-phosphate [Rattus norvegicus, Mus musculus, Mus musculus NMRI, Rattus norvegicus Wistar]; UDP-GlcNAc 2-epimerase and ManNAc kinase are parts of one bifunctional enzyme, catalyzes the first 2 steps in N-acetylneuraminic acid biosynthesis [Rattus norvegicus, Mus musculus, Mus musculus NMRI, Rattus norvegicus Wistar]
Source tissue: brain [Mus musculus]; embryo [Mus musculus]; kidney [Rattus norvegicus, Mus musculus]; liver [Rattus norvegicus, Mus musculus]; lung [Mus musculus]
Subunits: hexamer [Rattus norvegicus, Mus musculus]
Molecular weight: 70000 Da (Western blot analysis) [Mus musculus]; 79200 Da [Mus musculus]
Cloning: cDNA cloned and sequenced, expressed in Escherichia coli HB101 or INValphaF' [Mus musculus]

Lucka, L.; Krause, M.; Danker, K.; Reutter, W.; Horstkorte, R. Primary structure and expression analysis of human UDP-N-acetyl-glucosamine-2-epimerase/N-acetylmannosamine kinase, the bifunctional enzyme in neuraminic acid biosynthesis (1999), FEBS Lett., 454, 341-344.
Organisms: Homo sapiens
Substrates and products: UDP-GlcNAc 2-epimerase and ManNAc kinase are parts of one bifunctional enzyme, catalyzes the first 2 steps in N-acetylneuraminic acid biosynthesis
Source tissue: HeLa-S3 cell; HL-60 cell; K-562 cell; liver; placenta
Subunits: dimer; hexamer
Molecular weight: 79000 Da (assembles to dimer or hexamer)
Cloning: cDNA cloned and sequenced, expressed in Escherichia coli HB101 or INValphaF'
Application: medicine (clinical relevance of the enzyme in the basic defect in sialuria)

Blume, A.; Weidemann, W.; Stelzl, U.; Wanker, E.E.; Lucka, L.; Donner, P.; Reutter, W.; Horstkorte, R.; Hinderlich, S. Domain-specific characteristics of the bifunctional key enzyme of sialic acid biosynthesis, UDP-N-acetylglucosamine 2-epimerase/N-acetylmannosamine kinase (2004), Biochem. J., 384, 599-607.
Organisms: Rattus norvegicus
Natural substrates and products: ATP + N-acyl-D-mannosamine -> ADP + N-acyl-D-mannosamine 6-phosphate (key enzyme in the synthesis of N-acetylneuraminic acid and therefore of nearly all other sialic acids)
Substrates and products: ATP + N-acyl-D-mannosamine -> ADP + N-acyl-D-mannosamine 6-phosphate
Variants: DELTA1-234 (monomer molecular mass of 58000 Da, complete loss of epimerase activity, 90% loss of kinase activity); DELTA1-359 (monomer molecular mass of 45000 Da, complete loss of epimerase activity, almost complete loss of kinase activity); DELTA1-39 (monomer molecular mass of 79000 Da, complete loss of epimerase activity, 75% loss of kinase activity); DELTA383-722 (monomer molecular mass of 49000 Da, almost complete loss of epimerase activity, complete loss of kinase activity); DELTA490-722 (monomer molecular mass of 61000 Da, more than 80% loss of epimerase activity, complete loss of kinase activity); DELTA597-722 (monomer molecular mass of 72000 Da, almost complete loss of epimerase activity, and kinase activity); DELTA697-722 (monomer molecular mass of 83000 Da, 25% loss of epimerase activity, 60% loss of kinase activity); DELTA717-722 (monomer molecular mass of 85000 Da, less than 10% loss of epimerase activity, 20% loss of kinase activity)
Subunits: hexamer (6 * 79000, His-tagged protein has a mass of 85000 Da, SDS-PAGE, native mass by gel filtration); trimer (some of the deletion mutants tends to form trimers)
Molecular weight: 79000 Da (6 * 79000, His-tagged protein has a mass of 85000 Da, SDS-PAGE, native mass by gel filtration); 500000 Da (gel filtration)
Cloning: expressed as His-tag fusion protein in Sf9, and Sf-900 cells

Krause, S.; Hinderlich, S.; Amsili, S.; Horstkorte, R.; Wiendl, H.; Argov, Z.; Mitrani-Rosenbaum, S.; Lochmueller, H. Localization of UDP-GlcNAc 2-epimerase/ManAc kinase (GNE) in the Golgi complex and the nucleus of mammalian cells (2005), Exp. Cell Res., 304, 365-379.
Organisms: Homo sapiens, Mus musculus
Natural substrates and products: ATP + N-acyl-D-mannosamine -> ADP + N-acyl-D-mannosamine 6-phosphate (key enzyme in the synthesis of N-acetylneuraminic acid and therefore of nearly all other sialic acids, essential for early embryonic development) [Mus musculus]; ATP + N-acyl-D-mannosamine -> ADP + N-acyl-D-mannosamine 6-phosphate (key enzyme in the synthesis of N-acetylneuraminic acid and therefore of nearly all other sialic acids, essential for early embryonic development, enzyme involved in several genetic disorders such as sialuria, hereditary inclusion body myopathy, and Nonaka myopathy) [Homo sapiens]
Substrates and products: ATP + N-acyl-D-mannosamine -> ADP + N-acyl-D-mannosamine 6-phosphate [Mus musculus, Homo sapiens]
Localisation: Golgi apparatus (associated) [Mus musculus, Homo sapiens]; nucleus (associated) [Mus musculus]; nucleus (HeLa and muscle cells) [Homo sapiens]
Source tissue: cerebellum [Mus musculus]; cerebrum [Mus musculus]; embryonic stem cell (homozygous or heterozygous gene knock-out cells) [Mus musculus]; HEK-293 cell [Homo sapiens]; HeLa cell [Homo sapiens]; JURKAT cell [Homo sapiens]; K-562 cell [Homo sapiens]; liver [Mus musculus]; myoblast [Homo sapiens]; skeletal muscle [Mus musculus]; TE-671 cell [Homo sapiens]; testis [Mus musculus]; thymus [Mus musculus]
Subunits: x * 79000, SDS-PAGE [Mus musculus, Homo sapiens]
Molecular weight: 79000 Da (x * 79000, SDS-PAGE) [Mus musculus, Homo sapiens]
Cloning: expressed in HeLa cells [Homo sapiens]

Hinderlich, S.; Salama, I.; Eisenberg, I.; Potikha, T.; Mantey, L.R.; Yarema, K.J.; Horstkorte, R.; Argov, Z.; Sadeh, M.; Reutter, W.; Mitrani-Rosenbaum, S. The homozygous M712T mutation of UDP-N-acetylglucosamine 2-epimerase/N-acetylmannosamine kinase results in reduced enzyme activities but not in altered overall cellular sialylation in hereditary inclusion body myopathy (2004), FEBS Lett., 566, 105-109.
Organisms: Homo sapiens
Natural substrates and products: ATP + N-acyl-D-mannosamine -> ADP + N-acyl-D-mannosamine 6-phosphate (key enzyme in the synthesis of N-acetylneuraminic acid and therefore of nearly all other sialic acids, mutations in the enzyme causes hereditary inclusion body myopathy)
Substrates and products: ATP + N-acyl-D-mannosamine -> ADP + N-acyl-D-mannosamine 6-phosphate
Source tissue: Fanconi anemia lymphoid cell line
Variants: M712T (naturally occurring mutation, 30% loss of kinase activity)
Subunits: hexamer (6 * 80000, SDS-PAGE)
Molecular weight: 80000 Da (6 * 80000, SDS-PAGE)
Storage: 4°C, stable for several days
Cloning: expression as His-tag fusion protein in Sf9 cells
Purification: recombinant proteins using His-tag

Sparks, S.E.; Ciccone, C.; Lalor, M.; Orvisky, E.; Klootwijk, R.; Savelkoul, P.J.; Dalakas, M.C.; Krasnewich, D.M.; Gahl, W.A.; Huizing, M. Use of a cell-free system to determine UDP-N-acetylglucosamine 2-epimerase and N-acetylmannosamine kinase activities in human hereditary inclusion body myopathy (2005), Glycobiology, 15, 1102-1110.
Organisms: Homo sapiens
Natural substrates and products: ATP + N-acyl-D-mannosamine -> ADP + N-acyl-D-mannosamine 6-phosphate (key and rate limiting enzyme in the synthesis of N-acetylneuraminic acid and therefore of nearly all other sialic acids, enzyme mutations can cause hereditary inclusion body myopathy)
Substrates and products: ATP + N-acyl-D-mannosamine -> ADP + N-acyl-D-mannosamine 6-phosphate
Source tissue: fibroblast (cultured cells)
Variants: naturally occurring mutations in patients with hereditary inclusion body myopathy, mutations G135V, V216A, R246W, A631V, and M217T identified, mutations severely affect both activities of the bifunctional enzyme

Noguchi, S.; Keira, Y.; Murayama, K.; Ogawa, M.; Fujita, M.; Kawahara, G.; Oya, Y.; Imazawa, M.; Goto, Y.I.; Hayashi, Y.K.; Nonaka, I.; Nishino, I. Reduction of UDP-N-acetylglucosamine 2-epimerase/N-acetylmannosamine kinase activity and sialylation in distal myopathy with rimmed vacuoles (2004), J. Biol. Chem., 279, 11402-11407.
Organisms: Homo sapiens
Natural substrates and products: ATP + N-acyl-D-mannosamine -> ADP + N-acyl-D-mannosamine 6-phosphate (key enzyme in the synthesis of N-acetylneuraminic acid and therefore of nearly all other sialic acids, reduced activity causes distal myopathy with rimmed vacuoles)
Substrates and products: ATP + N-acyl-D-mannosamine -> ADP + N-acyl-D-mannosamine 6-phosphate
Variants: different mutations found in patients with distal myopathy with rimmed vacuoles, D378Y, V331A, D177C, D176V, H132Q and C13S in the epimerase domain are mostly without effect on the kinase activity, V572L, A524V, I472T, A630T, A631V, and G708S in the kinase domain some of which causes a dramatic decrease of kinase activity, some of the mutations affects both activities
Cloning: wild type an mutated proteins expressed as Myc-tag fusion proteins in COS-7 cells
Purification: recombinant proteins using Myc-tag

Blume, A.; Ghaderi, D.; Liebich, V.; Hinderlich, S.; Donner, P.; Reutter, W.; Lucka, L. UDP-N-acetylglucosamine 2-epimerase/N-acetylmannosamine kinase, functionally expressed in and purified from Escherichia coli, yeast, and insect cells (2004), Protein Expr. Purif., 35, 387-396.
Organisms: Rattus norvegicus
Natural substrates and products: ATP + N-acyl-D-mannosamine -> ADP + N-acyl-D-mannosamine 6-phosphate (key enzyme in the synthesis of N-acetylneuraminic acid and therefore of nearly all other sialic acids)
Substrates and products: ATP + N-acyl-D-mannosamine -> ADP + N-acyl-D-mannosamine 6-phosphate
Specific activity: 10.9 µmol/min/mg (purified enzyme from Sf-900 cells, pH 8.1, 37°C)
Source tissue: liver
Subunits: hexamer (6 * 79000)
Molecular weight: 79000 Da (6 * 79000)
pH stability: 1-2 (pH above 12 results in almost complete disaggregation and complete loss of activity); 6 (pH below 6 results in almost complete disaggregation and complete loss of activity)
Storage: 4°C, enzyme can be stored without substantial loss of activity
Cloning: expressed with or without His-tag in Escherichia coli BL21 Star(DE3), Saccharomyces cerevisiae, Pichia pastoris, High five, Sf9, and Sf-900 cells, low yield in Escherichia coli and yeast, high expression of enzyme in High five, and Sf-900 cells
Purification: recombinant enzymes from all species, purification from Sf-900 can yield milligram amounts of soluble, active protein

Penner, J.; Mantey, L.R.; Elgavish, S.; Ghaderi, D.; Cirak, S.; Berger, M.; Krause, S.; Lucka, L.; Voit, T.; Mitrani-Rosenbaum, S.; Hinderlich, S. Influence of UDP-GlcNAc 2-epimerase/ManNAc kinase mutant proteins on hereditary inclusion body myopathy (2006), Biochemistry, 45, 2968-2977.
Organisms: Homo sapiens
Substrates and products: ATP + N-acetyl-D-mannosamine -> ADP + N-acetyl-D-mannosamine 6-phosphate
Variants: A524V (30% ManNAc kinase activity of the wild type enzyme); A630T (40% ManNAc kinase activity of the wild type enzyme); A631T (75% ManNAc kinase activity of the wild type enzyme); A631V (15% ManNAc kinase activity of the wild type enzyme); A631V (65% ManNAc kinase activity of the wild type enzyme); C13S (105% ManNAc kinase activity of the wild type enzyme); C303V (60% ManNAc kinase activity of the wild type enzyme); C303X (no ManNAc kinase activity); D176V (85% ManNAc kinase activity of the wild type enzyme); D378Y (45% ManNAc kinase activity of the wild type enzyme); F528C (35% ManNAc kinase activity of the wild type enzyme); F537I (60% ManNAc kinase activity of the wild type enzyme); G576E (15% ManNAc kinase activity of the wild type enzyme); G708S (5% ManNAc kinase activity of the wild type enzyme); H132Q (50% ManNAc kinase activity of the wild type enzyme); I200F (75% ManNAc kinase activity of the wild type enzyme); I472T (5% ManNAc kinase activity of the wild type enzyme); I587T (35% ManNAc kinase activity of the wild type enzyme); M712T (70% ManNAc kinase activity of the wild type enzyme); N519S (20% ManNAc kinase activity of the wild type enzyme); R11W (40% ManNAc kinase activity of the wild type enzyme); R177C (80% ManNAc kinase activity of the wild type enzyme); V331A (115% ManNAc kinase activity of the wild type enzyme); V572L (10% ManNAc kinase activity of the wild type enzyme)
Cloning: expressed in Sf9 insect cells
Purification: Ni-NTA column chromatography and PD-10 gel column filtration

Weidemann, W.; Stelzl, U.; Lisewski, U.; Bork, K.; Wanker, E.E.; Hinderlich, S.; Horstkorte, R. The collapsin response mediator protein 1 (CRMP-1) and the promyelocytic leukemia zinc finger protein (PLZF) bind to UDP-N-acetylglucosamine 2-epimerase/N-acetylmannosamine kinase (GNE), the key enzyme of sialic acid biosynthesis (2006), FEBS Lett., 580, 6649-6654.
Organisms: Rattus norvegicus
Substrates and products: ATP + N-acetyl-D-mannosamine -> ADP + N-acetyl-D-mannosamine 6-phosphate
Source tissue: PC-12 cell
Cloning: expressed in Sf9 insect cells

Enzyme: EC 2.7.1.60: N-acylmannosamine kinase.
Class: Transferases > Transferring phosphorus-containing groups > Phosphotransferases with an alcohol group as acceptor
Synonyms: acetylamidodeoxymannokinase, acetylmannosamine kinase, acylaminodeoxymannokinase, acylmannosamine kinase, acylmannosamine kinase (phosphorylating), ATP:N-acetylmannosamine 6-phosphotransferase, EC 5.1.3.14/EC 2.7.1.60, EC2.7.1.59/EC2.7.1.60, GNE, GNE2, GNE3, ManAc kinase, MNK, N-acetylmannosamine kinase, N-acyl-D-mannosamine kinase, nanK, UDP-GlcNAc 2-epimerase/ManAc kinase, UDP-GlcNAc 2-epimerase/ManNAc 6-kinase, UDP-GlcNAc 2-epimerase/ManNAc kinase, UDP-GlcNAc-2 epimerase/ManNAc kinase, UDP-GlcNAc-epimerase/ManNAc kinase, UDP-N-acetylglucosamine 2-epimerase/N-acetylmannosamine kinase, UDP-N-acetylglucosamine-2-epimerase/N-acetylmannosamine-kinase, UDP-N-acetylglucosamine2-epimerase/N-acetylmannosamine kinase
BRENDA pathways: d-mannose degradation; glycogen metabolism; glycolysis; metabolism of amino sugars and derivatives
KEGG pathways: Amino sugar and nucleotide sugar metabolism; Biosynthesis of secondary metabolites; Fructose and mannose metabolism; Starch and sucrose metabolism; Streptomycin biosynthesis
MetaCyc pathways: 1,3-propanediol biosynthesis (engineered); 1,5-anhydrofructose degradation; Bifidobacterium shunt; CMP-2-keto-3-deoxy-D-glycero-D-galacto-nononate biosynthesis; CMP-N-acetylneuraminate biosynthesis I (eukaryotes); D-mannose degradation II; GDP-alpha-D-glucose biosynthesis; N-acetylneuraminate and N-acetylmannosamine degradation I; UDP-N-acetyl-D-galactosamine biosynthesis II; UDP-N-acetyl-D-glucosamine biosynthesis II; glucose and glucose-1-phosphate degradation; glycogen degradation I; glycogen degradation II; glycolysis III (from glucose); heterolactic fermentation; mannitol degradation II; sucrose biosynthesis II; sucrose degradation III (sucrose invertase); trehalose degradation I (low osmolarity); trehalose degradation II (cytosolic); trehalose degradation IV; trehalose degradation V
Van Rinsum 1983, Protein: Wistar [Rattus norvegicus, Rattus norvegicus Wistar]
Hinderlich 1997, Protein: Wistar [Rattus norvegicus, Rattus norvegicus Wistar]
Hinderlich 1997, Names used: ManAc kinase [Rattus norvegicus]; UDP-GlcNAc-epimerase/ManNAc kinase [Rattus norvegicus]
Corfield 1983, Protein: Sprague-Dawley [Rattus norvegicus, Rattus norvegicus Sprague-Dawley]
Hinderlich 1998a, Names used: EC 5.1.3.14/EC 2.7.1.60; UDP-GlcNAc-epimerase/ManNAc kinase
Hinderlich 2000, Protein: mouse [Mus musculus]
Hinderlich 2000, Names used: EC 2.7.1.59/EC 2.7.1.60 (bifunctional, N-acetylglucosamine kinase and N-acetylmannosamine kinase activity) [Mus musculus]
Kundig 1966, Protein: rat, albino
Banerjee 1975, Protein: LT-2
Zeitler 1992, Protein: hepatoma cell line HepG2 [Homo sapiens]; Wistar; hepatoma 7777 [Rattus norvegicus]; Wistar [Rattus norvegicus Wistar]
Hinderlich 1998b, Names used: EC 5.1.3.14/EC 2.7.1.60; ManAc kinase; UDP-GlcNAc-epimerase/ManNAc kinase
Effertz 1999, Names used: EC 5.1.3.14/EC 2.7.1.60; UDP-GlcNAc-epimerase/ManNAc kinase
Horstkorte 1999, Protein: Gne (Q91WG8) (Gne (Q91WG8): mouse; Gne (Q91WG8): NMRI) [Mus musculus]; Gne (Q91WG8) (NMRI) [Mus musculus NMRI]; Wistar [Rattus norvegicus, Rattus norvegicus Wistar]
Horstkorte 1999, Names used: UDP-GlcNAc-epimerase/ManNAc kinase [Rattus norvegicus, Mus musculus]
Lucka 1999, Protein: GNE (Q9Y223) (human cell lines promyeolytic leukaemia HL-60, HeLa S3, chronic myelogenous leukaemia K-562, lymphoblastic leukaemia MOLT-4, Burkitt's lymphoma Raji, colorectal adenocarcinoma SW480, lung carcinoma A549 and melanoma G361)
Lucka 1999, Names used: EC 5.1.3.14/EC 2.7.1.60; UDP-GlcNAc-epimerase/ManNAc kinase
Blume 2004a, Names used: UDP-GlcNAc 2-epimerase/ManNAc kinase; UDP-N-acetylglucosamine 2-epimerase/N-acetylmannosamine kinase (two different enzyme activities combined in a single bifunctional enzyme, N-terminal region is for epimerase activity, C-terminal region is for kinase activity)
Krause 2005, Names used: UDP-GlcNAc 2-epimerase/ManNAc kinase [Mus musculus, Homo sapiens]; UDP-N-acetylglucosamine 2-epimerase/N-acetylmannosamine kinase (two different enzyme activities combined in a single bifunctional enzyme) [Mus musculus, Homo sapiens]
Hinderlich 2004, Protein: GNE (Q9Y223) (hereditary inclusion body myopathy patients carrying M712T mutation and healthy donors)
Hinderlich 2004, Names used: UDP-GlcNAc 2-epimerase/ManNAc kinase; UDP-N-acetylglucosamine 2-epimerase/N-acetylmannosamine kinase (two different enzyme activities combined in a single bifunctional enzyme)
Sparks 2005, Protein: patients with hereditary inclusion body myopathy
Sparks 2005, Names used: UDP-GlcNAc 2-epimerase/ManNAc kinase; UDP-N-acetylglucosamine 2-epimerase/N-acetylmannosamine kinase (two different enzyme activities combined in a single bifunctional enzyme)
Noguchi 2004, Protein: Japanese patients with distal myopathy with rimmed vacuoles
Noguchi 2004, Names used: UDP-GlcNAc 2-epimerase/ManNAc kinase; UDP-N-acetylglucosamine 2-epimerase/N-acetylmannosamine kinase (two different enzyme activities combined in a single bifunctional enzyme)
Blume 2004b, Names used: UDP-GlcNAc 2-epimerase/ManNAc kinase; UDP-N-acetylglucosamine 2-epimerase/N-acetylmannosamine kinase (two different enzyme activities combined in a single bifunctional enzyme)
Penner 2006, Names used: UDP-GlcNAc 2-epimerase/ManNAc kinase
Weidemann 2006, Names used: GNE; UDP-N-acetylglucosamine 2-epimerase/N-acetylmannosamine kinase